Reaction: combretol + S-adenosyl-L-homocysteine + H(+) = S-adenosyl-L-methionine + 3,7,3',5'-tetramethylmyricetin
Mass and charge balanced.
Compounds:
- combretol (MNXM104000; chebi:70005), C20H20O8, charge 0, SMILES COC1=CC(O)=C2C(=O)C(OC)=C(C3=CC(OC)=C(OC)C(OC)=C3)OC2=C1
- S-adenosyl-L-homocysteine (MNXM1102167; chebi:57856), C14H20N6O5S, charge 0, SMILES NC1=NC=NC2=C1N=CN2[C@@H]1O[C@H](CSCC[C@H]([NH3+])C(=O)[O-])[C@@H](O)[C@H]1O
- H(+) (MNXM1; mnx:PROTON), H, charge 1, SMILES [H+]
- S-adenosyl-L-methionine (MNXM1363767; chebi:59789), C15H23N6O5S, charge 1, SMILES C[S+](CC[C@H]([NH3+])C(=O)[O-])C[C@H]1O[C@@H](N2C=NC3=C2N=CN=C3N)[C@H](O)[C@@H]1O
- 3,7,3',5'-tetramethylmyricetin (MNXM62768; metacycM:CPD-14944), C19H18O8, charge 0, SMILES COC1=CC2=C(C(=O)C(OC)=C(C3=CC(OC)=C(O)C(OC)=C3)O2)C(O)=C1

The same reaction in each source database:
- MetaCyc: S-adenosyl-L-methionine + 3,7,3',5'-tetramethylmyricetin => 3,7,3',4',5'-pentamethylmyricetin + S-adenosyl-L-homocysteine + H+
- ModelSEED: S-Adenosyl-L-methionine + 3,7,3',5'-tetramethylmyricetin = S-Adenosyl-homocysteine + H+ + 3,7,3',4',5'-pentamethylmyricetin

Names: 3,7,3',5'-tetramethylmyricetin 4'-methyltransferase
EC numbers: 2.1.1
Source identifiers: MetaCyc RXN-13924, ModelSEED rxn47410
MetaNetX MNXR118414
